Galactose metabolism in Rattus norvegicus (Rat)

Class: Carbohydrate metabolism

Member: UDP-glucose 4-epimerase, gene Gale, UniProt P18645, EC 5.1.3.2, 5.1.3.7
  UDP-alpha-D-glucose = UDP-alpha-D-galactose [RHEA:22168]
  UDP-N-acetyl-alpha-D-glucosamine = UDP-N-acetyl-alpha-D-galactosamine [RHEA:20517]
  Cofactors: NAD(+)
  Function: Catalyzes two distinct but analogous reactions: the reversible epimerization of UDP-glucose to UDP-galactose and the reversible epimerization of UDP-N-acetylglucosamine to UDP-N-acetylgalactosamine. The reaction with UDP-Gal plays a critical role in the Leloir pathway of galactose catabolism in which galactose is converted to the glycolytic intermediate glucose 6-phosphate. It contributes to the catabolism of dietary galactose and enables the endogenous biosynthesis of both UDP-Gal and UDP-GalNAc when exogenous sources are limited. Both UDP-sugar interconversions are important in the synthesis of glycoproteins and glycolipids.
Member: Galactose mutarotase, gene Galm, UniProt Q66HG4, EC 5.1.3.3
  beta-D-galactose => alpha-D-galactose [RHEA:28675]
  alpha-D-glucose = beta-D-glucose [RHEA:10264]
  Location: Cytoplasm
  Evidence for the pathway: by similarity
Member: Galactose-1-phosphate uridylyltransferase, gene Galt, UniProt P43424, EC 2.7.7.12
  alpha-D-galactose 1-phosphate + UDP-alpha-D-glucose = alpha-D-glucose 1-phosphate + UDP-alpha-D-galactose [RHEA:13989]
  Cofactors: Zn(2+)
  Evidence for the pathway: by similarity
